MDE1 (SGD:S000003785)
GO-CAM causal activity model. Organism: Saccharomyces cerevisiae S288C.

Annotated activities:
- MDE1 has methylthioribulose 1-phosphate dehydratase activity [mutant phenotype: PMID 18625006]
- MDE1 acts in L-methionine cycle [mutant phenotype: PMID 18625006]
- MDE1 has zinc ion binding [automatically integrated combinatorial: PMID 30358795]
Other statements:
- MDE1 (located in cytoplasm) [high throughput direct assay: PMID 14562095]